ASB2 (ankyrin repeat and SOCS box containing 2)
Signalling relations curated in SPIKE. Organism: Homo sapiens.

- Interacts with: CUL5 (IP) [PMID 16325183]; SMAD9 (IP) [PMID 15231748, 16189514]; RNF7 (IP) [PMID 16325183]